Organism: Bordetella petrii (strain ATCC BAA-461 / DSM 12804 / CCUG 43448 / CIP 107267 / Se-1111R)

Sub-pathway: precorrin-2 from uroporphyrinogen III
Step 1 of 1: Siroheme synthase, gene cysG (Bpet3643), UniProt A9HZV6, EC 2.1.1.107, 1.3.1.76, 4.99.1.4
  uroporphyrinogen III + 2 S-adenosyl-L-methionine = precorrin-2 + 2 S-adenosyl-L-homocysteine + H(+) [RHEA:32459]
  precorrin-2 + NAD(+) = sirohydrochlorin + NADH + 2 H(+) [RHEA:15613]
  siroheme + 2 H(+) = sirohydrochlorin + Fe(2+) [RHEA:24360]
  Function: Multifunctional enzyme that catalyzes the SAM-dependent methylations of uroporphyrinogen III at position C-2 and C-7 to form precorrin-2 via precorrin-1. Then it catalyzes the NAD-dependent ring dehydrogenation of precorrin-2 to yield sirohydrochlorin. Finally, it catalyzes the ferrochelation of sirohydrochlorin to yield siroheme.
  Evidence for the pathway: by sequence model

Sub-pathway: sirohydrochlorin from precorrin-2
Step 1 of 1: Siroheme synthase, gene cysG (Bpet3643), UniProt A9HZV6, EC 2.1.1.107, 1.3.1.76, 4.99.1.4
  uroporphyrinogen III + 2 S-adenosyl-L-methionine = precorrin-2 + 2 S-adenosyl-L-homocysteine + H(+) [RHEA:32459]
  precorrin-2 + NAD(+) = sirohydrochlorin + NADH + 2 H(+) [RHEA:15613]
  siroheme + 2 H(+) = sirohydrochlorin + Fe(2+) [RHEA:24360]
  Evidence for the pathway: by sequence model

Sub-pathway: siroheme from sirohydrochlorin
Step 1 of 1: Siroheme synthase, gene cysG (Bpet3643), UniProt A9HZV6, EC 2.1.1.107, 1.3.1.76, 4.99.1.4
  uroporphyrinogen III + 2 S-adenosyl-L-methionine = precorrin-2 + 2 S-adenosyl-L-homocysteine + H(+) [RHEA:32459]
  precorrin-2 + NAD(+) = sirohydrochlorin + NADH + 2 H(+) [RHEA:15613]
  siroheme + 2 H(+) = sirohydrochlorin + Fe(2+) [RHEA:24360]
  Function: Multifunctional enzyme that catalyzes the SAM-dependent methylations of uroporphyrinogen III at position C-2 and C-7 to form precorrin-2 via precorrin-1. Then it catalyzes the NAD-dependent ring dehydrogenation of precorrin-2 to yield sirohydrochlorin. Finally, it catalyzes the ferrochelation of sirohydrochlorin to yield siroheme.
  Evidence for the pathway: by sequence model

Pathway: siroheme biosynthesis (porphyrin-containing compound metabolism) in Bordetella petrii (strain ATCC BAA-461 / DSM 12804 / CCUG 43448 / CIP 107267 / Se-1111R).
